aromatic aldoxime N-monooxygenase
KEGG ortholog K11818
Symbol: CYP83B1
EC: 1.14.14.45

Reactions catalysed:
Indole-3-acetaldehyde oxime + L-Cysteine + NADPH + Oxygen + H+ <=> S-(Indolylmethylthiohydroximoyl)-L-cysteine + NADP+ + 2 H2O (R08168)
(Z)-Phenylacetaldehyde oxime + L-Cysteine + NADPH + Oxygen + H+ <=> S-(Phenylacetothiohydroximoyl)-L-cysteine + NADP+ + 2 H2O (R08653)
(Z)-4-Hydroxyphenylacetaldehyde oxime + Oxygen + NADPH + L-Cysteine + H+ <=> S-(Hydroxyphenylacetothiohydroximoyl)-L-cysteine + NADP+ + 2 H2O (R08659)
(E)-Phenylacetaldoxime + L-Cysteine + NADPH + Oxygen + H+ <=> S-(Phenylacetothiohydroximoyl)-L-cysteine + NADP+ + 2 H2O (R10670)
(E)-4-Hydroxyphenylacetaldehyde oxime + L-Cysteine + NADPH + Oxygen + H+ <=> S-(Hydroxyphenylacetothiohydroximoyl)-L-cysteine + NADP+ + 2 H2O (R10672)

Pathways:
Glucosinolate biosynthesis (map00966)
Metabolic pathways (map01100)
Biosynthesis of secondary metabolites (map01110)
2-Oxocarboxylic acid metabolism (map01210)

Modules:
Glucosinolate biosynthesis, tryptophan => glucobrassicin (M00370)

Functional classification:
KEGG Orthology (KO) > Brite Hierarchies > Protein families: metabolism > Cytochrome P450
Enzymes > 1. Oxidoreductases > 1.14  Acting on paired donors, with incorporation or reduction of molecular oxygen > 1.14.14  With reduced flavin or flavoprotein as one donor, and incorporation of one atom of oxygen into the other donor > 1.14.14.45  aromatic aldoxime N-monooxygenase
Cytochrome P450 > Cytochrome P450, plant type > CYP83 family

Genes in model organisms:
Arabidopsis thaliana (thale cress): CYP83B1

References:
Naur P et al. CYP83A1 and CYP83B1, two nonredundant cytochrome P450 enzymes metabolizing oximes in the biosynthesis of glucosinolates in Arabidopsis. Plant Physiol 133:63-72 (2003) doi:10.1104/pp.102.019240
